A biosynthetic gene cluster
Organism: Kamptonema sp. PCC 6506 (NCBI taxon 272129)
Biosynthetic class: ribosomal, RiPP
Locus: MN724926.1, positions 1-16516. Evidence linking the locus to the compound: Gene expression correlated with compound production; Knock-out studies; Enzymatic assays
Annotation: completeness unknown, quality questionable.

Genes, in cluster order
- QIZ86013.1 (232 aa, - strand): glutathione S-transferase-like protein. predicted role: biosynthetic, additional; domains GST_N_3, GST_C
- OspT1 (QIZ86014.1; 349 aa, + strand): cyclic nucleotide-binding domain-containing protein. predicted role: regulatory
- OspT2 (QIZ86015.1; 606 aa, + strand): NHLP bacteriocin system secretion protein
- OspT3 (QIZ86016.1; 745 aa, + strand): NHLP family bacteriocin export ABC transporter. predicted role: transport; domains Peptidase_C39
- OspR (QIZ86017.1; 308 aa, - strand): peptide arginase
- OspD (QIZ86018.1; 482 aa, - strand): rSAM peptide epimerase. predicted role: biosynthetic; domains PoyD, Proteusin_Epimerase_RRE
- OspM (QIZ86019.1; 1090 aa, - strand): type 2 lanthionine synthetase. predicted role: biosynthetic; domains DUF4135, LANC_like
- OspA (QIZ86020.1; 98 aa, - strand): proteusin family (NHLP leader peptide) precursor. predicted role: biosynthetic; domains TIGR03793
- QIZ86021.1 (1236 aa, + strand): WD40 domain P-loop ATPase domain. predicted role: other

References: PMID 32163654, doi:10.1002/anie.201916321

This cluster makes landornamide A (MIBiG BGC0002330).

Compounds
- landornamide A: SMILES CC[C@H](C)[C@H]1NC(=O)[C@H](CC2=C[NH]C3=C2C=CC=C3)NC(=O)[C@@H](NC(=O)CN)CSCC(C(=O)N[C@@H](CCCN)C(=O)NCC(=O)N[C@H]2CSC(C)C(C(=O)N[C@@H](CCCN)C(=O)N[C@H](C(=O)O)[C@@H](C)O)NC(=O)[C@@H](C(C)C)NC(=O)[C@H](CC3=CC=CC=C3)NC(=O)CNC2=O)NC(=O)CNC(=O)[C@H](C)NC1=O; database ids npatlas:NPA028538